# Biotin--protein ligase (LOC534247 protein, LOC534247, UniProt A8E662)

Organism: not recorded

## Reactions catalysed
Adenosine triphosphate + Biotin => Biotinyl-5'-AMP + Pyrophosphate
Biotinyl-5'-AMP => Biotin-Carboxyl Carrying Protein